MNXR133369: reaction in the MetaNetX namespace

Reaction: NADH + H(+) + cyclohex-2-enone = cyclohexanone + NAD(+)
Mass and charge balanced.
Compounds:
- NADH (MNXM10; chebi:57945), C21H27N7O14P2, charge -2, SMILES NC(=O)C1=CN([C@@H]2O[C@H](COP(=O)([O-])OP(=O)([O-])OC[C@H]3O[C@@H](N4C=NC5=C4N=CN=C5N)[C@H](O)[C@@H]3O)[C@@H](O)[C@H]2O)C=CC1
- H(+) (MNXM1; mnx:PROTON), H, charge 1, SMILES [H+]
- cyclohex-2-enone (MNXM4541; chebi:15977), C6H8O, charge 0, SMILES O=C1C=CCCC1
- cyclohexanone (MNXM835; chebi:17854), C6H10O, charge 0, SMILES O=C1CCCCC1
- NAD(+) (MNXM8; chebi:57540), C21H26N7O14P2, charge -1, SMILES NC(=O)C1=CC=C[N+]([C@@H]2O[C@H](COP(=O)([O-])OP(=O)([O-])OC[C@H]3O[C@@H](N4C=NC5=C4N=CN=C5N)[C@H](O)[C@@H]3O)[C@@H](O)[C@H]2O)=C1
EC numbers: 1.3.1

The same reaction in each source database:
- SABIO-RK 7323: NADH + H+ + Cyclohex-2-enone = NAD+ + Cyclohexanone
